Organism: Prochlorococcus marinus (strain SARG / CCMP1375 / SS120)

Sub-pathway: 5-phospho-alpha-D-ribose 1-diphosphate from D-ribose 5-phosphate (route I)
Step 1 of 1: Ribose-phosphate pyrophosphokinase, gene prs (Pro_1118), UniProt Q7VBH4, EC 2.7.6.1
  D-ribose 5-phosphate + ATP = 5-phospho-alpha-D-ribose 1-diphosphate + AMP + H(+) [RHEA:15609]
  Cofactors: Mg(2+)
  Location: Cytoplasm
  Function: Involved in the biosynthesis of the central metabolite phospho-alpha-D-ribosyl-1-pyrophosphate (PRPP) via the transfer of pyrophosphoryl group from ATP to 1-hydroxyl of ribose-5-phosphate (Rib-5-P).
  Evidence for the pathway: by sequence model

Pathway: 5-phospho-alpha-D-ribose 1-diphosphate biosynthesis (metabolic intermediate biosynthesis) in Prochlorococcus marinus (strain SARG / CCMP1375 / SS120).
